# NMU
Organism: Homo sapiens
Identifier: P48645
Protein name: Neuromedin-U

Regulation collected from pathway and interaction resources:
- MYB (Transcriptional activator Myb) induces transcription of NMU [RegNetwork, TRED, TRRUST, DoRothEA confidence A; PMID 15187020]
- TP73 (Tumor protein p73) regulates transcription of NMU [HTRIdb; PMID 21245298]
- VHL (von Hippel-Lindau disease tumor suppressor) represses transcription of NMU [TRRUST; PMID 21791076]
- Binding partners, no direction known: KRTAP5-9 [HuRI, IntAct; PMID 25416956, 32296183]

Intercellular roles and location: extracellular, ligand, secreted